Organism: Azotobacter vinelandii (strain DJ / ATCC BAA-1303)

Member: Thiazole synthase, gene thiG (Avin_02980), UniProt C1DI61, EC 2.8.1.10
  [ThiS sulfur-carrier protein]-C-terminal-Gly-aminoethanethioate + 2-iminoacetate + 1-deoxy-D-xylulose 5-phosphate = [ThiS sulfur-carrier protein]-C-terminal Gly-Gly + 2-[(2R,5Z)-2-carboxy-4-methylthiazol-5(2H)-ylidene]ethyl phosphate + 2 H2O + H(+) [RHEA:26297]
  Location: Cytoplasm
  Function: Catalyzes the rearrangement of 1-deoxy-D-xylulose 5-phosphate (DXP) to produce the thiazole phosphate moiety of thiamine. Sulfur is provided by the thiocarboxylate moiety of the carrier protein ThiS. In vitro, sulfur can be provided by H(2)S.
  Evidence for the pathway: by sequence model
Member: tRNA sulfurtransferase, gene thiI (Avin_45840), UniProt C1DHW2, EC 2.8.1.4
  [ThiI sulfur-carrier protein]-S-sulfanyl-L-cysteine + a uridine in tRNA + 2 reduced [2Fe-2S]-[ferredoxin] + ATP + H(+) = [ThiI sulfur-carrier protein]-L-cysteine + a 4-thiouridine in tRNA + 2 oxidized [2Fe-2S]-[ferredoxin] + AMP + diphosphate [RHEA:24176]
  [ThiS sulfur-carrier protein]-C-terminal Gly-Gly-AMP + S-sulfanyl-L-cysteinyl-[cysteine desulfurase] + AH2 = [ThiS sulfur-carrier protein]-C-terminal-Gly-aminoethanethioate + L-cysteinyl-[cysteine desulfurase] + A + AMP + 2 H(+) [RHEA:43340]
  Location: Cytoplasm
  Function: Catalyzes the ATP-dependent transfer of a sulfur to tRNA to produce 4-thiouridine in position 8 of tRNAs, which functions as a near-UV photosensor. Also catalyzes the transfer of sulfur to the sulfur carrier protein ThiS, forming ThiS-thiocarboxylate. This is a step in the synthesis of thiazole, in the thiamine biosynthesis pathway. The sulfur is donated as persulfide by IscS.
  Evidence for the pathway: by sequence model

Sub-pathway: thiamine phosphate from 4-amino-2-methyl-5-diphosphomethylpyrimidine and 4-methyl-5-(2-phosphoethyl)-thiazole
Step 1 of 1: Thiamine-phosphate synthase, gene thiE (Avin_09270), UniProt C1DMY6, EC 2.5.1.3
  2-[(2R,5Z)-2-carboxy-4-methylthiazol-5(2H)-ylidene]ethyl phosphate + 4-amino-2-methyl-5-(diphosphooxymethyl)pyrimidine + 2 H(+) = thiamine phosphate + CO2 + diphosphate [RHEA:47844]
  2-(2-carboxy-4-methylthiazol-5-yl)ethyl phosphate + 4-amino-2-methyl-5-(diphosphooxymethyl)pyrimidine + 2 H(+) = thiamine phosphate + CO2 + diphosphate [RHEA:47848]
  4-methyl-5-(2-phosphooxyethyl)-thiazole + 4-amino-2-methyl-5-(diphosphooxymethyl)pyrimidine + H(+) = thiamine phosphate + diphosphate [RHEA:22328]
  Cofactors: Mg(2+)
  Evidence for the pathway: by sequence model

Pathway: thiamine diphosphate biosynthesis (cofactor biosynthesis) in Azotobacter vinelandii (strain DJ / ATCC BAA-1303).
